MNXR94907: 3-Hydroxykynurenamine:oxygen oxidoreductase(deaminating)(flavin-containing)

Reaction: H(+) + 3-hydroxykynurenamine + O2 = NH4(+) + H2O2 + quinoline-4,8-diol
Mass and charge balanced.
Compounds:
- H(+) (MNXM1; mnx:PROTON), H, charge 1, SMILES [H+]
- 3-hydroxykynurenamine (MNXM36534; chebi:27421), C9H12N2O2, charge 0, SMILES NCCC(=O)C1=CC=CC(O)=C1N
- O2 (MNXM735438; chebi:15379), O2, charge 0, SMILES O=O
- NH4(+) (MNXM729302; chebi:28938), H4N, charge 1, SMILES [H][N+]([H])([H])[H]
- H2O2 (MNXM732620; chebi:16240), H2O2, charge 0, SMILES [H]OO[H]
- quinoline-4,8-diol (MNXM9073; chebi:28883), C9H7NO2, charge 0, SMILES OC1=CC=CC2=C(O)C=CN=C12
EC numbers: 1.4.3.4 (monoamine oxidase)

The same reaction in each source database:
- BiGG 3HXKYNOXDA (3-Hydroxykynurenamine:oxygen oxidoreductase(deaminating)(flavin-containing)): Hydrogen peroxide + Ammonium + 4,8-Dihydroxyquinoline = O2 O2 + 3-Hydroxykynurenamine
- KEGG R04907 (3-hydroxykynurenamine:oxygen oxidoreductase(deaminating)(flavin-containing)): 3-Hydroxykynurenamine + Oxygen <=> 4,8-Dihydroxyquinoline + Ammonia + Hydrogen peroxide
- ModelSEED rxn03358 (3-Hydroxykynurenamine:oxygen oxidoreductase(deaminating)(flavin-containing); 3-Hydroxykynurenamine:oxygen; R04907; oxidoreductase(deaminating)(flavin-containing)): O2 + 3-Hydroxykynurenamine = NH3 + H2O2 + Quinoline-4,8-diol
- VMH 3HXKYNOXDA: O2 + 3-Hydroxykynurenamine => Hydrogen peroxide + Ammonium + quinoline-4,8-diol
